MYL2 (myosin light chain 2)
Homo sapiens, PhosphoSitePlus regulatory sites

Protein type: Contractile
UniProt: P10916

Modified sites with a known effect (2):
- S15 phosphorylation: KRAGGANsNVFSMFE | process: cell cycle regulation; carcinogenesis, induced; cell growth, induced | note: regulates cytokinesis | PMID 25412762
- Y118 phosphorylation: KGVLKADyVREMLTT | function: molecular association, regulation; phosphorylation | process: cell cycle regulation; carcinogenesis, induced; cell growth, induced | protein binding: ROCK2 (induced) | note: induces phosphorylation at S15, regulates cytokinesis | PMID 25412762
